Organism: Desulfovibrio vulgaris Hildenborough
Source: RegPrecise 3
Regulator type: Transcription factor
Size: 5 genes in 2 operons
Method: comparative genomics reconstruction; positions are relative to the first gene's start codon

Regulated operons:
Operon DVU2820
  Sites: GGTTTCATTTTTGGAACG at -499 (score 4.8); TGATGCAAAAACGAAACG at -431 (score 4.7)
  DVU2820: amidohydrolase family protein
Operon dtcP-dctM-DVU2824-DVU2825
  Sites: CGTTTCGTTTTTGCATCA at -272 (score 4.7); CGTTCCAAAAATGAAACC at -204 (score 4.8)
  dtcP (DVU2822): TRAP dicarboxylate transporter, DctP subunit
  dctM (DVU2823): TRAP dicarboxylate transporter, DctM subunit
  DVU2824: Pyruvate formate-lyase (EC 2.3.1.54)
  DVU2825: Pyruvate formate-lyase activating enzyme (EC 1.97.1.4)

Regulon: DVU2827 regulon
Biological process: Pyruvate metabolism
Regulator family: Fis
Regulator locus tag: DVU2827
Regulog: DVU2827 - Desulfovibrionales
